2-Hydroxycarbonyl compound (cpd12366) in ModelSEED biochemistry

formula C2H3O2R, charge 0, mass 60.0; SMILES *C(=O)CO

Synonyms: A-2-HYDROXYCARBONYL-COMPOUND; a 2-hydroxycarbonyl compound

KEGG C03667; MetaCyc A-2-HYDROXYCARBONYL-COMPOUND

Formed in:
- NAD + L-Glycol <=> NADH + H+ + 2-Hydroxycarbonyl compound (rxn06416, EC 1.1.1.185)
- NADP + L-Glycol <=> NADPH + H+ + 2-Hydroxycarbonyl compound (rxn06417, EC 1.1.1.185)
- L-Glycol + NAD-P-OR-NOP <=> H+ + 2-Hydroxycarbonyl compound + NADH-P-OR-NOP (rxn20007, EC 1.1.1.185)